Regulog: T-box(Ser) - Staphylococcaceae
Species: Staphylococcaceae
Database: RegPrecise 3
Biological process: Amino acid metabolism
Effector: Ser-tRNA
Regulator family: RF00230
Regulator type: RNA regulatory element
Genomes: Staphylococcus aureus subsp. aureus N315 (1 genes); Staphylococcus epidermidis ATCC 12228 (1 genes); Staphylococcus haemolyticus JCSC1435 (1 genes); Staphylococcus saprophyticus subsp. saprophyticus ATCC 15305 (1 genes); Staphylococcus carnosus subsp. carnosus TM300 (1 genes); Macrococcus caseolyticus JCSC5402 (1 genes); Staphylococcus capitis SK14 (1 genes)

Regulated gene orthologs, most conserved first:
- serS (Seryl-tRNA synthetase (EC 6.1.1.11)): 7 of 7 genomes (SA0009, SE0007, SH0008, SSP0009, Sca_2465, MCCL_0013, STACA0001_1367)
